Drug: Ivonescimab (USAN/INN)
KEGG drug D12808

[Properties]
* Formula: C8908H13600N2392O2812S60
* Exact mass: 200993.7976
* Mol weight: 201117.64
* Type: Peptide Bispecific antibody
* Sequence: (Heavy chain) EVQLVESGGG LVQPGGSLRL SCAASGYTFT NYGMNWVRQA PGKGLEWVGW INTYTGEPTY AADFKRRFTF SLDTSKSTAY LQMNSLRAED TAVYYCAKYP HYYGSSHWYF DVWGQGTLVT VSSASTKGPS VFPLAPSSKS TSGGTAALGC LVKDYFPEPV TVSWNSGALT SGVHTFPAVL QSSGLYSLSS VVTVPSSSLG TQTYICNVNH KPSNTKVDKK VEPKSCDKTH TCPPCPAPEA AGGPSVFLFP PKPKDTLMIS RTPEVTCVVV DVSHEDPEVK FNWYVDGVEV HNAKTKPREE QYNSTYRVVS VLTVLHQDWL NGKEYKCKVS NKALPAPIEK TISKAKGQPR EPQVYTLPPS RDELTKNQVS LTCLVKGFYP SDIAVEWESN GQPENNYKTT PPVLDSDGSF FLYSKLTVDK SRWQQGNVFS CSVMHEALHN HYTQKSLSLS PGKGGGGSGG GGSGGGGSGG GGSEVQLVES GGGLVQPGGS LRLSCAASGF AFSSYDMSWV RQAPGKGLDW VATISGGGRY TYYPDSVKGR FTISRDNSKN NLYLQMNSLR AEDTALYYCA NRYGEAWFAY WGQGTLVTVS SGGGGSGGGG SGGGGSGGGG SDIQMTQSPS SMSASVGDRV TFTCRASQDI NTYLSWFQQK PGKSPKTLIY RANRLVSGVP SRFSGSGSGQ DYTLTISSLQ PEDMATYYCL QYDEFPLTFG AGTKLELKR (Light chain) DIQMTQSPSS LSASVGDRVT ITCSASQDIS NYLNWYQQKP GKAPKVLIYF TSSLHSGVPS RFSGSGSGTD FTLTISSLQP EDFATYYCQQ YSTVPWTFGQ GTKVEIKRTV AAPSVFIFPP SDEQLKSGTA SVVCLLNNFY PREAKVQWKV DNALQSGNSQ ESVTEQDSKD STYSLSSTLT LSKADYEKHK VYACEVTHQG LSSPVTKSFN RGEC (Disulfide bridge: H22-H96, H150-H206, H226-L214, H232-H'232, H235-H'235, H267-H327, H373-H431, H495-H569, H634-H699, H'22-H'96, H'150-H'206, H'226-L'214, H'267-H'327, H'373-H'431, H7495-H'569, H'634-H'699, L23-L88, L134-L194, L'23-L'88, L'134-L'194)

[Efficacy]
* Antineoplastic

[Targets]
* VEGFA
* PDCD1 (PD1, CD279)

[Pathways of the targets]
* Ras signaling pathway (hsa04014)
* VEGF signaling pathway (hsa04370)
* T cell receptor signaling pathway (hsa04660)
* PD-L1 expression and PD-1 checkpoint pathway in cancer (hsa05235)

[Classification]
* Target-based classification of drugs > Signaling molecules and receptors > Cytokines > Growth factors (RTK-binding) > VEGFA
* Target-based classification of drugs > Cell surface molecules and ligands > Other cell surface molecules > Immune checkpoints > PDCD1 (PD1, CD279)

[Comment]
* Treatment of various solid tumors

[Cross-references]
* CAS: 2428381-53-5
* PubChem: 497621221
